CMP-KDO (cpd02546) in ModelSEED biochemistry

formula C17H24N3O15P, charge -2, mass 541.0; SMILES Nc1ccn([C@@H]2O[C@H](COP(=O)([O-])O[C@@]3(C(=O)[O-])C[C@@H](O)[C@@H](O)[C@@H]([C@H](O)CO)O3)[C@@H](O)[C@H]2O)c(=O)n1; InChIKey YWWJKULNWGRYAS-UOVSKDHASA-L

Synonyms: CMP-2-dehydro-3-deoxy-D-octonate; CMP-3-deoxy-D-manno-octulosonate; CMP-3-deoxy-beta-D-manno-octulosonate; CMP-alpha-Kdo; CMP-beta-Kdo; CMP-ketodeoxyoctonate

KEGG C04121; MetaCyc CMP-KDO; ChEBI 85987; BiGG ckdo, cmpkdo

Formed in:
- CTP + KDO => PPi + CMP-KDO (rxn02405, EC 2.7.7.38)
- CMP => CMP-KDO (rxn07094)
- CMP-KDO [outside] <=> CMP-KDO [inside] (rxn38758)
Consumed in:
- CMP-KDO + Lipid IV(A) => CMP + H+ + KDO-lipid IV(A) (rxn03182, EC 2.4.99.12)
- CMP-KDO + KDO-lipid IV(A) => CMP + H+ + kdo2-lipid iva (rxn03439, EC 2.4.99.13)
- CMP-KDO + Lipid A disaccharide => CMP + H+ + KDO-lipid IV(A) (rxn08953)
- CMP-KDO + phospho-heptosyl-phospho-heptosyl-heptosyl-kdo2-lipidA => CMP + H+ + kdo-phospho-heptosyl-phospho-heptosyl-heptosyl-kdo2-lipidA (rxn08954)
- 2 UDP-glucose + 2 CDPethanolamine + 3 CMP-KDO + kdo2-lipid a + 3 ADP-L-glycero-D-manno-heptose <=> 3 ADP + 2 UDP + 3 CMP + 3 H+ + 2 CDP + lipopolysaccharide (Ecoli) (rxn10088)
- CMP-KDO + lipidA-HP <=> CMP + H+ + KDO-lipidIV-A-HP (rxn10986)
- NAD + L-Glutamate + CMP-KDO <=> NADH + 2-Oxoglutarate + H+ + CMP-8-amino-3,8-dideoxy-D-manno-oct-2-ulosonic acid (rxn13680)
- CMP-KDO + Pseudomonas aeruginosa Lipid A <=> CMP + H+ + Pseudomonas aeruginosa KDO-lipidA (rxn13878)
- CMP-KDO + Pseudomonas aeruginosa KDO-lipidA <=> CMP + H+ + Pseudomonas aeruginosa KDO2-lipidA (rxn13879)
- CMP-KDO + kdo2-lipid iva => CMP + H+ + alpha-Kdo-(2->8)-alpha-Kdo-(2->4)-alpha-Kdo-(2->6)-lipid IVA (rxn16607, EC 2.4.99.14)
- CMP-KDO + alpha-Kdo-(2->8)-alpha-Kdo-(2->4)-alpha-Kdo-(2->6)-lipid IVA => CMP + H+ + alpha-Kdo-(2->8)-[alpha-Kdo-(2->4)]-alpha-Kdo-(2->4)-alpha-Kdo-(2->6)-lipid IVA (rxn16608, EC 2.4.99.15)
- CMP-KDO + kdo2-lipid iva => CMP + H+ + alpha-Kdo-(2->4)-alpha-Kdo-(2->4)-alpha-Kdo-(2->6)-lipid IVA (rxn21638, EC 2.4.99.15)
- CMP-KDO + Lipopolysaccharides <=> CMP + KDOIII-lipopolysaccharide (rxn26119)
- CMP-KDO + a lipid IVA <=> CMP + H+ + an alpha-Kdo-(2->6)-lipid IVA (rxn56410)
- CMP-KDO + an alpha-Kdo-(2->6)-lipid IVA <=> CMP + H+ + an alpha-Kdo-(2->4)-alpha-Kdo-(2->6)-lipid IVA (rxn56705)
- CMP-KDO + lipid IVA (Brucella) => CMP + H+ + alpha-Kdo-(2->6)-lipid IVA (Brucella) (rxn57047)
- CMP-KDO + a lipid IVA <=> CMP + H+ (rxn57260)
- CMP-KDO + lipid IVA (P. putida) => CMP + H+ + alpha-Kdo-(2->6)-lipid IVA (P. putida) (rxn58588)
- CMP-KDO + alpha-Kdo-(2->6)-lipid IVA (Brucella) => CMP + H+ + alpha-Kdo-(2->4)-alpha-Kdo-(2->6)-lipid IVA (Brucella) (rxn58793)
- CMP-KDO + an alpha-Kdo-(2->6)-[lipid IVA] <=> CMP + H+ (rxn58968)
- CMP-KDO + lipid IVA (Vibrio cholerae serogroup O1 El Tor) => CMP + H+ + alpha-Kdo-(2->6)-lipid IVA (Vibrio cholerae serogroup O1 El Tor) (rxn59072)
- CMP-KDO + lipid IVA (P. gingivalis) => CMP + H+ + alpha-Kdo-(2->6)-lipid IVA (P. gingivalis) (rxn59097)
- CMP-KDO + alpha-Kdo-(2->6)-lipid IVA (P. putida) => CMP + H+ + alpha-Kdo-(2->4)-alpha-Kdo-(2->6)-lipid IVA (P. putida) (rxn59767)
- CMP-KDO + alpha-Kdo-(2->6)-lipid IVA (P. gingivalis) => CMP + H+ + alpha-Kdo-(2->4)-alpha-Kdo-(2->6)-lipid IVA (P. gingivalis) (rxn60118)
- CMP-KDO + alpha-Kdo-(2->6)-lipid IVA (H. pylori) => CMP + H+ + alpha-Kdo-(2->4)-alpha-Kdo-(2->6)-lipid IVA (H. pylori) (rxn60289)
- CMP-KDO + lipid IVA (H. pylori) => CMP + H+ + alpha-Kdo-(2->6)-lipid IVA (H. pylori) (rxn60449)